Pathway figure: CBCs function where signals from BL and CO2 converge
Paper: Blue light and CO2 signals converge to regulate light-induced stomatal opening. Asami Hiyama, et al. Nat Commun. 2017;8:1284. PMC5670223, F7

Caption: CBCs function where signals from BL and CO2 converge. Phototropins that perceive BL undergo autophosphorylation and finally activate an H+-ATPase via phosphorylation of BLUS1 kinase. Phototropins inhibit the S-type anion channel activities via CBC1 and CBC2 in response to BL. phot1 interacts with both CBC1 and CBC2 and phosphorylates CBC1. CBC1 interacts with both CBC1 and CBC2. CBC2 interacts with CBC2. CBC1 and CBC2 are located in the same pathway as HT1. Both CBC1 and CBC2 are required for stomatal opening in response to low concentrations of CO2. CBC1 and CBC2 interact with and are phosphorylated by HT1. Carbonic anhydrases βCA1 and βCA4 produce HCO3− from CO2; the resulting HCO3− activates RHC1, and the RHC1 inhibits HT1 kinase. The inhibitory effect of HT1 on OST1 is released in response to high concentrations of CO2. The activated OST1 activates the S-type channels of SLAC1, thereby, causing stomatal closure. There are protein kinase pathways other than OST1 that lead to stomatal closure in response to high CO2. Substrates for CBCs are unknown. Red lines signify stimulated stomatal opening and black lines signify accelerated stomatal closure
